An enzyme

Reaction:
  S-adenosyl-L-methionine + uracil2843 in 25S rRNA = S-adenosyl-L-homocysteine + N3-methyluracil2843 in 25S rRNA

Substrates:
  S-adenosyl-L-methionine; uracil2843 in 25S rRNA

Products:
  S-adenosyl-L-homocysteine; N3-methyluracil2843 in 25S rRNA

Name of this enzyme: 25S rRNA (uracil2843-N3)-methyltransferase
EC 2.1.1.312
Class: Transferases > Transferring one-carbon groups > Methyltransferases
Systematic name: S-adenosyl-L-methionine:tRNA (uracil2843-N3)-methyltransferase
Also called: BMT6

Comment:
  The enzyme, described from the yeast Saccharomyces cerevisiae, is involved in ribosome biogenesis.

Orthologs:
  25S rRNA (uracil2843-N3)-methyltransferase (BMT6, K19308): budding yeast BMT6

History:
  EC 2.1.1.312 created 2014

References:
  Sharma S et al. Identification of novel methyltransferases, Bmt5 and Bmt6, responsible for the m3U methylations of 25S rRNA in Saccharomyces cerevisiae. Nucleic Acids Res 42:3246-60 (2014) PMID:24335083
